# ADAM19 (ADAM metallopeptidase domain 19)

Organism: Homo sapiens
Source: CollecTRI2
Regulator class: other regulator or complex
Content: signed links from curated resources and from text mining of abstracts (ExTRI2); counts in brackets are statements of an increase or a decrease

Activated targets (1):
- CDH1 (cadherin 1): GOA; PMID 19727588
